Regulon: Lysine regulon
Organism: Geobacillus kaustophilus HTA426
Source: RegPrecise 3
Regulator type: RNA regulatory element
Size: 1 genes in 1 operons
Method: comparative genomics reconstruction; positions are relative to the first gene's start codon
Biological process: Lysine biosynthesis
Effector: Lysine
Regulator family: RF00168
Regulog: Lysine - Bacillales

Regulated operons:
- yvsH. Element: TTAATGGGATAGAGG... at -272 (score 112.4). Genes: yvsH (GK0962): Putative lysine permease.
